Reaction: 3-hydroxy-5-methyl-1-naphthoate + NADP(+) + H2O = 5-methyl-1-naphthoate + H(+) + O2 + NADPH
Mass and charge balanced.
Compounds:
- 3-hydroxy-5-methyl-1-naphthoate (MNXM145739; chebi:78252), C12H9O3, charge -1, SMILES CC1=CC=CC2=C1C=C(O)C=C2C(=O)[O-]
- NADP(+) (MNXM5; chebi:58349), C21H25N7O17P3, charge -3, SMILES NC(=O)C1=CC=C[N+]([C@@H]2O[C@H](COP(=O)([O-])OP(=O)([O-])OC[C@H]3O[C@@H](N4C=NC5=C4N=CN=C5N)[C@H](OP(=O)([O-])[O-])[C@@H]3O)[C@@H](O)[C@H]2O)=C1
- H2O (WATER; mnx:WATER), H2O, charge 0, SMILES [H]O[H]
- 5-methyl-1-naphthoate (MNXM145802; chebi:78251), C12H9O2, charge -1, SMILES CC1=CC=CC2=C1C=CC=C2C(=O)[O-]
- H(+) (MNXM1; mnx:PROTON), H, charge 1, SMILES [H+]
- O2 (MNXM735438; chebi:15379), O2, charge 0, SMILES O=O
- NADPH (MNXM738702; chebi:57783), C21H26N7O17P3, charge -4, SMILES NC(=O)C1=CN([C@@H]2O[C@H](COP(=O)([O-])OP(=O)([O-])OC[C@H]3O[C@@H](N4C=NC5=C4N=CN=C5N)[C@H](OP(=O)([O-])[O-])[C@@H]3O)[C@@H](O)[C@H]2O)C=CC1

The same reaction in each source database:
- KEGG: 5-Methyl-1-naphthoate + NADPH + H+ + Oxygen <=> 3-Hydroxy-5-methyl-1-naphthoate + NADP+ + H2O
- MetaCyc: 5-methyl-1-naphthoate + NADPH + H+ + dioxygen => 3-hydroxy-5-methyl-1-naphthoate + NADP+ + H2O
- Rhea: 5-methyl-1-naphthoate + NADPH + O2 + H(+) = 3-hydroxy-5-methyl-1-naphthoate + NADP(+) + H2O
- ModelSEED: NADPH + O2 + H+ + 5-Methyl-1-naphthoate = H2O + NADP + 3-Hydroxy-5-methyl-1-naphthoate

Names: 5-methyl-1-naphthoate,NADPH:oxygen oxidoreductase (3-hydroxylating); 5-methyl-1-naphthoate 3-hydroxylase
EC numbers: 1.14.13.189 (5-methyl-1-naphthoate 3-hydroxylase)
Source identifiers: KEGG R10725, MetaCyc RXN-15303, Rhea 41452, ModelSEED rxn40459
MetaNetX MNXR114043
